LINC00342 (Homo sapiens): relations recorded in Comparative Toxicogenomics Database
Gene-to-gene relations here were derived automatically, often by joining two papers through a shared chemical. They need not mean that one gene acts on the other.

LINC00342 has its expression controlled by NOG [PMID 27188386].
LINC00342 is affected by acrylamide [PMID 32763439]; aristolochic acid A [PMID 33212167]; bisphenol A [PMID 36232920]; butanal [PMID 26079696]; dorsomorphin [PMID 27188386]; methylisothiazolinone [PMID 31629900]; methylmercury chloride [PMID 23179753, 27188386, 28001369]; sodium arsenite [PMID 34032870]; thimerosal [PMID 27188386]; toluene [PMID 28245982]; trichostatin A [PMID 26272509]; valproic acid [PMID 24935251, 26272509, 27188386, 37505509].